Response regulator UvrY (uvrY, b1914, UniProt P0AED5)

Organism: Escherichia coli K-12 MG1655
General function: transcription, DNA-templated
Specific function: Member of the two-component regulatory system UvrY/BarA involved in the regulation of carbon metabolism via the CsrA/CsrB regulatory system. UvrY activates the transcription of the untranslated csrB RNA and of barA, in an autoregulatory loop. Mediates the effects of CsrA on csrB RNA by BarA-dependent and BarA-independent mechanisms.

Gene Ontology
Function: cytoplasm; DNA binding; phosphorelay response regulator activity; phosphorelay signal transduction system; sequence-specific DNA binding transcription factor activity; transcription, DNA-templated